# ACADS (Short-chain specific acyl-CoA dehydrogenase, mitochondrial, P16219), Homo sapiens

Lipid metabolism enzyme curated in SwissLipids (SLP:000001403). Curated reactions: 2.

1. hexanoyl-CoA + H+ + oxidized [electron-transfer flavoprotein] => reduced [electron-transfer flavoprotein] + (2E)-hexenoyl-CoA (RHEA:43465)
2. butanoyl-CoA + oxidized [electron-transfer flavoprotein] + H+ => reduced [electron-transfer flavoprotein] + crotonoyl-CoA (RHEA:24005)